Organism: Homo sapiens
Source: miRTarBase
Content: experimentally tested microRNA to target interactions; genes are those of the organism named

Repressed targets with strong evidence (7):
- DKK1 (dickkopf Wnt signaling pathway inhibitor 1): ELISA, Immunohistochemistry, Luciferase reporter assay, qRT-PCR, Western blot (site 5'AUGAAAACCUUUUAUGACCUUCA3'); PMID 26799283
- FZD4 (frizzled class receptor 4): Immunoprecipitaion, In situ hybridization, Luciferase reporter assay, Microarray, qRT-PCR, Western blot; PMID 22057916
- MXI1 (MAX interactor 1, dimerization protein): Luciferase reporter assay; PMID 26943585
- PRMT1 (protein arginine methyltransferase 1): Luciferase reporter assay, qRT-PCR, Western blotting (site CUUACCGCAACUCCAUGUUUCA); PMID 32420808
- RHOC (ras homolog family member C): Immunoprecipitaion, In situ hybridization, Luciferase reporter assay, Microarray, qRT-PCR, Western blot; PMID 22057916
- MAP2K7 (mitogen-activated protein kinase kinase 7): Immunohistochemistry, Luciferase reporter assay, Western blot (site CGUGGGGUUGUCGGUACCUUCAG, CGUGGGGUUGUCGGUAAAGCUUG); PMID 24533778
- CCL2 (C-C motif chemokine ligand 2): Luciferase reporter assay, Western blotting, qRT-PCR; PMID 33332775

Weak evidence from HITS-CLIP, PMID 23824327 (2):
ALDOA PEA15

Weak evidence from HITS-CLIP, PMID 24374217 (22):
ACTB ARHGAP5 ASAP1 ATP10D CALM1 COPG1 FMN1 GNB1 IARS1 KCNB2 KIF1A MYCBP2 NKX6-1 PDE4DIP PLXNB2 PRKCH RPL3 SKP1 SMG7 VLDLR XPR1 ZCCHC14

Weak evidence from HITS-CLIP, PMID 27418678 (2):
- MAP2 (microtubule associated protein 2)
- NFATC3 (nuclear factor of activated T cells 3)

Weak evidence from PAR-CLIP, PMID 20371350 (7):
TRIM27, EIF4A1, AADACL3, ZNF678, PAWR, SRSF11, ZNF670

Weak evidence from PAR-CLIP, PMID 21572407 (4):
CSDE1 ABHD2 PPP1R3B SIAH2

Weak evidence from PAR-CLIP, PMID 22012620 (1):
BTRC

Weak evidence from PAR-CLIP, PMID 22100165 (8):
- CITED2 (Cbp/p300 interacting transactivator with ED-rich tail 2)
- CLIC4 (CLIC family member 4)
- CNDP2 (carnosine dipeptidase 2)
- HS3ST1 (heparan sulfate-glucosamine 3-sulfotransferase 1)
- LIFR (LIF receptor subunit alpha)
- PEX2 (peroxisomal biogenesis factor 2)
- SH3GLB1 (SH3 domain containing GRB2 like, endophilin B1)
- UBE2D3 (ubiquitin conjugating enzyme E2 D3)

Weak evidence from PAR-CLIP, PMID 22291592 (1):
- CBLL2 (Cbl proto-oncogene like 2)

Weak evidence from PAR-CLIP, PMID 23446348 (10):
DAZAP2, HNRNPU, KCNJ4, MAP3K21, NKRF, RAD51, RTL8A, SLC7A5, YWHAZ, ZNF507

Weak evidence from PAR-CLIP, PMID 23592263 (15):
CRTAP, DDB1, DENND5B, FEM1A, HSPA4, LGALS3BP, PPP1CC, RAB31, SP100, SSBP2, SYCE1L, TMED10, TRIB3, WDR82P1, ZNF689

Weak evidence from PAR-CLIP, PMID 24398324 (1):
PSMD7

Weak evidence from PAR-CLIP, PMID 26701625 (8):
CBX8 CELF1 FOXP4 GOLPH3L LMNB2 SLC43A2 TMEM109 VPS35

Weak evidence from PAR-CLIP, PMID 27292025 (2):
BRIP1, NXPH3

microRNA: hsa-miR-493-3p
